BUD5 (SGD:S000000634)
Organism: Saccharomyces cerevisiae S288C
Type: Gene Ontology causal activity model

Annotated activities:
- BUD5 has guanyl-nucleotide exchange factor activity; input GSP1 [genetic interaction: PMID 11589573]
- BUD5 has guanyl-nucleotide exchange factor activity [genetic interaction: PMID 8234337]
- BUD5 acts in axial cellular bud site selection [mutant phenotype: PMID 1905981]
- BUD5 acts in bipolar cellular bud site selection [mutant phenotype: PMID 1905981]
Other statements:
- BUD5 (located in cellular bud neck) [direct assay: PMID 11313501]
- BUD5 (located in incipient cellular bud site) [direct assay: PMID 11313501]